# outer membrane protein N
KEGG ortholog K14062
Symbol: ompN

Functional classification:
  KEGG Orthology (KO) > Brite Hierarchies > Protein families: signaling and cellular processes > Transporters
  Transporters > Other transporters > Pores ion channels

Genes in model organisms:
  Escherichia coli K-12 MG1655: ompN

Cross-references:
  COG: COG3203
  TC: 1.B.1.1

References:
  Prilipov A et al. Identification and characterization of two quiescent porin genes, nmpC and ompN, in Escherichia coli BE. J Bacteriol 180:3388-92 (1998) PMID:9642192
  Nguyen TX et al. Phylogenetic analysis of general bacterial porins: a phylogenomic case study. J Mol Microbiol Biotechnol 11:291-301 (2006) doi:10.1159/000095631
